# peroxisomal membrane protein 25/27
KEGG ortholog K28905
Symbol: PEX25_27

[Pathways]
  Peroxisome - yeast (map04149)
